A KEGG ortholog group

Reactions catalysed
  L-Malyl-CoA <=> Acetyl-CoA + Glyoxylate (R00473)
  L-Malyl-CoA + H2O <=> (S)-Malate + CoA (R10612)

Pathways
  Glyoxylate and dicarboxylate metabolism (map00630)
  Metabolic pathways (map01100)
  Microbial metabolism in diverse environments (map01120)
  Carbon metabolism (map01200)

Modules
  Glyoxylate cycle (M00012)
  Methylaspartate cycle (M00740)

Functional classification
  Enzymes > 3. Hydrolases > 3.1  Acting on ester bonds > 3.1.2  Thioester hydrolases > 3.1.2.30  (3S)-malyl-CoA thioesterase
  Enzymes > 4. Lyases > 4.1  Carbon-carbon lyases > 4.1.3  Oxo-acid-lyases > 4.1.3.24  malyl-CoA lyase

Name of this ortholog: bifunctional (S)-malyl-CoA lyase/thioesterase
KEGG ortholog K19282
Symbol: aceB
EC: 4.1.3.24, 3.1.2.30

Cross-references
  GO: 0050083

References
  Khomyakova M et al. A methylaspartate cycle in haloarchaea. Science 331:334-7 (2011) doi:10.1126/science.1196544
